Pathway figure: Physiological functions of Pin1 in the nervous system
Paper: The Peptidyl-prolyl Isomerase Pin1 in Neuronal Signaling: from Neurodevelopment to Neurodegeneration. Francesca Fagiani, et al. Mol Neurobiol. 2021;58(3):1062-1073. PMC7878263, F1

Caption: The physiological functions of Pin1 in the nervous system. a Pin1 is implicated in neurodevelopment, where it tightly regulates neuronal differentiation and axonal growth. In particular, Pin1 is highly expressed during neurodevelopmental stages, where it controls cortical differentiation of neuron progenitor cells (NPCs), by acting on β-catenin pathway, without affecting gliogenesis. Moreover, Pin1 is required for the development of the central nervous system for axonal growth during embryonic development and for establishing a proper axonal connectivity, by controlling the adhesion and spread of the axonal growth cone. b Pin1 acts also as modulator of synaptic activity. At glutamatergic synapses, Pin1 is catalytically present in dendrites, where, under basal conditions, it inhibits protein translation, required for late LTP maintenance, and negatively regulates PSD95/GluN2B complex formation, as well as spine density, and NMDA-mediated synaptic transmission. At glycinergic synapses, Pin1 interacts with gephyrin and alters its overall conformation, thereby affecting the function of glycine receptors. At GABAergic synapses, it inhibits the ability of neuroligin 2 to interact with the scaffolding protein gephyrin. c Pin1 is a key context–dependent signal transducer of neuronal cell death and survival signals. In developing neurons, Pin1 binds and stabilizes JNK-phosphorylated forms of BIMEL, protecting it from proteasomal degradation and thereby activating the mitochondrial cell death machinery via c-Jun. In addition, Pin1 overexpression overrides NGF-derived survival signals and triggers caspase-dependent neuronal cell death. Besides such pro-apoptotic action, Pin1 also mediates pro-survival effects: as shown by various observation, as reported in the text, and in in vitro experiments on oligodendrocytes, where Pin1 exerts an anti-apoptotic function by binding and stabilizing the anti-apoptotic Bcl-2 family protein Mcl-1, a pro-survival member of the Bcl-2 family, in the cytosol
